A compound

Properties
* Formula: Ra
* Exact mass: 224.0202
* Mol weight: 226

This compound is Radium-224.
KEGG compound C16455

Cross-references
* CAS: 13233-32-4
* PubChem: 47205751
* ChEBI: 80503
* NIKKAJI: J2.802.627G
